UGT1A8
Type: protein
Organism: Homo sapiens
Identifier: Q9HAW9
Protein name: UDP-glucuronosyltransferase 1A8

Curated causal relations that act on it:
- CDX2 (Homeobox protein CDX-2) increases the expression of UGT1A8 by transcriptional regulation.
  Evidence (PMID 15044625; Homo sapiens, CACO-2 cell): Using gel shift and functional assays, HNF1alpha was demonstrated to bind to and activate the UGT1A8, -1A9, and -1A10 promoters. In contrast, Cdx2 bound to and activated the UGT1A8 and -1A10 promoters but could not activate the UGT1A9 promoter.
- HNF1A (Hepatocyte nuclear factor 1-alpha) increases the expression of UGT1A8 by transcriptional regulation.
  Evidence (PMID 15044625; Homo sapiens, CACO-2 cell): Using gel shift and functional assays, HNF1alpha was demonstrated to bind to and activate the UGT1A8, -1A9, and -1A10 promoters. In contrast, Cdx2 bound to and activated the UGT1A8 and -1A10 promoters but could not activate the UGT1A9 promoter.